Decreased, ERαβ heterodimers
Key event 2233, AOP-Wiki

Level of organisation: Molecular
Upstream events: protein-coupled estrogen receptor 1 (GPER) activation
Downstream events: Apoptosis

Part of:
- Binding and activation of GPER leading to learning and memory impairments (AOP 535, as key event)